One subsystem of iEC1349_Crooks, a genome-scale metabolic model of Escherichia coli ATCC 8739: 46 reactions and 24 genes.
The model file names no subsystems; reactions are grouped by the subsystem or pathway that their identifiers have in BiGG, VMH, KEGG or MetaCyc, so a group may be only a fragment of its pathway.

1. 1,4-alpha-D-glucan transport via diffusion (extracellular to periplasm) irreversible, EC 2.4.1.161
   1,4-alpha-D-glucan [extracellular space] => 1,4-alpha-D-glucan [periplasm]
   Genes: lamB
   MetaNetX MNXR94694

2. Adenosine transport via diffusion (extracellular to periplasm)
   Adenosine [extracellular space] <=> Adenosine [periplasm]
   Genes: ECOLC_RS17310
   MetaNetX MNXR95460

3. Adenosylcobalimin transport via ton system (extermal)
   Adenosylcobalamin [extracellular space] + H+ [periplasm] => Adenosylcobalamin [periplasm] + H+ [cytosol]
   Genes: ECOLC_RS21820 and (ECOLC_RS12725 and ECOLC_RS03670 and ECOLC_RS03665)
   MetaNetX MNXR95472

4. Aerobactin secretion (to extracellular)
   Aerobactin minus Fe3 [periplasm] + H+ [periplasm] => Aerobactin minus Fe3 [extracellular space] + H+ [cytosol]
   MetaNetX MNXR95929

5. Aerobactin transport via ton system (extracellular)
   Aerobactin [extracellular space] + H+ [periplasm] => Aerobactin [periplasm] + H+ [cytosol]
   MetaNetX MNXR95930

6. Cobinamide transport via ton system (extermal)
   Cobinamide [extracellular space] + H+ [periplasm] => Cobinamide [periplasm] + H+ [cytosol]
   Genes: ECOLC_RS21820 and (ECOLC_RS12725 and ECOLC_RS03670 and ECOLC_RS03665)
   MetaNetX MNXR96468

7. Cob(1)alamin transport via ton system (extermal)
   Cob(I)alamin [extracellular space] + H+ [periplasm] => Cob(I)alamin [periplasm] + H+ [cytosol]
   Genes: ECOLC_RS21820 and (ECOLC_RS12725 and ECOLC_RS03670 and ECOLC_RS03665)
   MetaNetX MNXR96472

8. Copper transport out via proton antiport
   Cu+ [cytosol] + H+ [extracellular space] => Cu+ [extracellular space] + H+ [cytosol]
   Genes: ECOLC_RS16540 and ECOLC_RS16535 and ECOLC_RS16530 and ECOLC_RS16525
   MetaNetX MNXR96953

9. Coprogen transport via ton system (extracellular)
   Coprogen [extracellular space] + H+ [periplasm] => Coprogen [periplasm] + H+ [cytosol]
   Genes: ECOLC_RS13410 and (ECOLC_RS12725 and ECOLC_RS03670 and ECOLC_RS03665)
   MetaNetX MNXR96875

10. Deoxyadenosine transport via diffusion (extracellular to periplasm)
   Deoxyadenosine [extracellular space] <=> Deoxyadenosine [periplasm]
   Genes: ECOLC_RS17310
   MetaNetX MNXR97081

11. Deoxycytidine transport via diffusion (extracellular to periplasm)
   Deoxycytidine [extracellular space] <=> Deoxycytidine [periplasm]
   Genes: ECOLC_RS17310
   MetaNetX MNXR97208

12. Deoxyuridine transport via diffusion (extracellular to periplasm)
   Deoxyuridine [extracellular space] <=> Deoxyuridine [periplasm]
   Genes: ECOLC_RS17310
   MetaNetX MNXR97819

13. Doxorubicin transport via TolC system
   Doxorubicin [periplasm] + H+ [periplasm] => Doxorubicin [extracellular space] + H+ [cytosol]
   Genes: (ECOLC_RS16955 and ECOLC_RS16960 and ECOLC_RS03520) or (ECOLC_RS16955 and ECOLC_RS06490 and ECOLC_RS03520)
   MetaNetX MNXR97761

14. Fatty acid (dodecanoate) transport via facilitated irreversible diffusion (extracellular to periplasm)
   Dodecanoate (n-C12:0) [extracellular space] => Dodecanoate (n-C12:0) [periplasm]
   Genes: ECOLC_RS07045
   MetaNetX MNXR97211

15. Ferrichrome transport via ton system (extracellular)
   Ferrichrome [extracellular space] + H+ [periplasm] => Ferrichrome [periplasm] + H+ [cytosol]
   Genes: ECOLC_RS18850 and (ECOLC_RS12725 and ECOLC_RS03670 and ECOLC_RS03665)
   MetaNetX MNXR99537

16. Ferric-dicitrate transport via ton system (extracellular)
   Fe(III)dicitrate [extracellular space] + H+ [periplasm] => Fe(III)dicitrate [periplasm] + H+ [cytosol]
   Genes: ECOLC_RS03945 and (ECOLC_RS12725 and ECOLC_RS03670 and ECOLC_RS03665)
   MetaNetX MNXR99509

17. Glucose transport via diffusion (extracellular to periplasm)
   D-Glucose [extracellular space] => D-Glucose [periplasm]
   Genes: lamB
   MetaNetX MNXR100188

18. Fusidic acid transport via TolC system
   Fusidic acid [periplasm] + H+ [periplasm] => Fusidic acid [extracellular space] + H+ [cytosol]
   Genes: (ECOLC_RS16955 and ECOLC_RS16960 and ECOLC_RS03520) or (ECOLC_RS16955 and ECOLC_RS06490 and ECOLC_RS03520)
   MetaNetX MNXR99718

19. Guanine transport via diffusion (extracellular to periplasm)
   Guanine [extracellular space] <=> Guanine [periplasm]
   Genes: ECOLC_RS17310
   MetaNetX MNXR100465

20. Ferroxamine transport via ton system (extracellular)
   Generic ferrioxamine-Fe-III [extracellular space] + H+ [periplasm] => Generic ferrioxamine-Fe-III [periplasm] + H+ [cytosol]
   Genes: ECOLC_RS18850 and (ECOLC_RS12725 and ECOLC_RS03670 and ECOLC_RS03665)
   MetaNetX MNXR143102

21. Fe-enterobactin transport via ton system (extracellular)
   Fe-enterobactin [extracellular space] + H+ [periplasm] => Fe-enterobactin [periplasm] + H+ [cytosol]
   Genes: ECOLC_RS16470 and (ECOLC_RS12725 and ECOLC_RS03670 and ECOLC_RS03665)
   MetaNetX MNXR99549

22. Hexadecanoate transport via facilitated irreversible diffusion (extracellular to periplasm)
   Hexadecanoate (n-C16:0) [extracellular space] => Hexadecanoate (n-C16:0) [periplasm]
   Genes: ECOLC_RS07045
   Rhea 45257, 45256; MetaNetX MNXR99101

23. Hexadecenoate transport via facilitated irreversible diffusion (extracellular to periplasm)
   Hexadecenoate (n-C16:1) [extracellular space] => Hexadecenoate (n-C16:1) [periplasm]
   Genes: ECOLC_RS07045
   MetaNetX MNXR99102

24. Inosine transport via diffusion (extracellular to periplasm)
   Inosine [extracellular space] <=> Inosine [periplasm]
   Genes: ECOLC_RS17310
   MetaNetX MNXR100849

25. Maltohexaose transport via diffusion (extracellular to periplasm) irreversible
   Maltohexaose [extracellular space] => Maltohexaose [periplasm]
   Genes: lamB
   MetaNetX MNXR101354

26. MaltopentaoseMaltotriose transport via diffusion (extracellular to periplasm) irreversible
   Maltopentaose [extracellular space] => Maltopentaose [periplasm]
   Genes: lamB
   MetaNetX MNXR101356

27. Maltotriose transport via diffusion (extracellular to periplasm) irreversible
   Maltotriose [extracellular space] => Maltotriose [periplasm]
   Genes: lamB
   MetaNetX MNXR101359

28. MaltotetraoseMaltotriose transport via diffusion (extracellular to periplasm) irreversible
   Maltotetraose [extracellular space] => Maltotetraose [periplasm]
   Genes: lamB
   MetaNetX MNXR101361

29. MaltoseMaltotriose transport via diffusion (extracellular to periplasm) irreversible
   Maltose [extracellular space] => Maltose [periplasm]
   Genes: lamB
   Rhea 33173, 33172; MetaNetX MNXR101364

30. Myo-inositol phosphate transport via diffusion (extracellular to periplasm)
   Myo-Inositol hexakisphosphate [extracellular space] => Myo-Inositol hexakisphosphate [periplasm]
   MetaNetX MNXR101585

31. Minocycline transport via TolC system
   H+ [periplasm] + Minocycline [periplasm] => H+ [cytosol] + Minocycline [extracellular space]
   Genes: (ECOLC_RS16955 and ECOLC_RS16960 and ECOLC_RS03520) or (ECOLC_RS16955 and ECOLC_RS06490 and ECOLC_RS03520)
   MetaNetX MNXR101583

32. Octadecenoate (n-C18:1) transport via facilitated irreversible diffusion (extracellular to periplasm)
   Octadecenoate (n-C18:1) [extracellular space] => Octadecenoate (n-C18:1) [periplasm]
   Genes: ECOLC_RS07045
   Rhea 33658, 33655; MetaNetX MNXR99110

33. Octadecanoate transport via facilitated irreversible diffusion (extracellular to periplasm)
   Octadecanoate (n-C18:0) [extracellular space] => Octadecanoate (n-C18:0) [periplasm]
   Genes: ECOLC_RS07045
   Rhea 39807, 39808; MetaNetX MNXR99109

34. Protoheme transport irreversible out via diffusion (periplasm to extracellular)
   Protoheme [periplasm] => Protoheme [extracellular space]
   MetaNetX MNXR102625

35. Tetradecenoate transport via facilitated irreversible diffusion (extracellular to periplasm)
   Tetradecenoate (n-C14:1) [extracellular space] => Tetradecenoate (n-C14:1) [periplasm]
   Genes: ECOLC_RS07045
   MetaNetX MNXR99096

36. Tetracycline transport via TolC system
   H+ [periplasm] + Tetracycline [periplasm] => H+ [cytosol] + Tetracycline [extracellular space]
   Genes: (ECOLC_RS16955 and ECOLC_RS16960 and ECOLC_RS03520) or (ECOLC_RS16955 and ECOLC_RS06490 and ECOLC_RS03520)
   MetaNetX MNXR104977

37. Tetradecanoate transport via facilitated irreversible diffusion (extracellular to periplasm)
   Tetradecanoate (n-C14:0) [extracellular space] => Tetradecanoate (n-C14:0) [periplasm]
   Genes: ECOLC_RS07045
   MetaNetX MNXR99092

38. Uridine transport via diffusion (extracellular to periplasm)
   Uridine [extracellular space] <=> Uridine [periplasm]
   Genes: ECOLC_RS17310
   MetaNetX MNXR105165

39. Fe(III)hydroxamine transport via ton system (extracellular)
   Fe(III)hydroxamate [extracellular space] + H+ [periplasm] => Fe(III)hydroxamate [periplasm] + H+ [cytosol]
   Genes: ECOLC_RS18850 and (ECOLC_RS12725 and ECOLC_RS03670 and ECOLC_RS03665)
   MetaNetX MNXR99521

40. Ferric 2,3-dihydroxybenzoylserine transport via ton system (extracellular)
   Ferric 2,3-dihydroxybenzoylserine [extracellular space] + H+ [periplasm] => Ferric 2,3-dihydroxybenzoylserine [periplasm] + H+ [cytosol]
   Genes: (ECOLC_RS15230 and (ECOLC_RS12725 and ECOLC_RS03670 and ECOLC_RS03665)) or (ECOLC_RS07990 and (ECOLC_RS12725 and ECOLC_RS03670 and ECOLC_RS03665))
   MetaNetX MNXR99512

41. Chloramphenicol transport via TolC system
   Chloramphenicol [periplasm] + H+ [periplasm] => Chloramphenicol [extracellular space] + H+ [cytosol]
   Genes: (ECOLC_RS16955 and ECOLC_RS16960 and ECOLC_RS03520) or (ECOLC_RS16955 and ECOLC_RS06490 and ECOLC_RS03520)
   MetaNetX MNXR96809

42. N-acetylneuraminate transport via diffusion (extracellular to periplasm)
   N-Acetylneuraminate [extracellular space] <=> N-Acetylneuraminate [periplasm]
   Genes: Deleted or ECOLC_RS14330 or ECOLC_RS07685
   Rhea 28994, 28993; MetaNetX MNXR95292

43. Novobiocin transport via diffusion (extracellular to periplasm)
   Novobiocin [extracellular space] <=> Novobiocin [periplasm]
   Genes: none (spontaneous)
   Rhea 35178, 35176; MetaNetX MNXR102008

44. Novobiocin transport via TolC system
   H+ [periplasm] + Novobiocin [periplasm] => H+ [cytosol] + Novobiocin [extracellular space]
   Genes: (ECOLC_RS16955 and ECOLC_RS16960 and ECOLC_RS03520) or (ECOLC_RS16955 and ECOLC_RS06490 and ECOLC_RS03520)
   MetaNetX MNXR102009

45. Rifampin transport via diffusion (extracellular to periplasm)
   Rifampin [extracellular space] <=> Rifampin [periplasm]
   Genes: none (spontaneous)
   Rhea 35234, 35231; MetaNetX MNXR104014

46. Rifampin transport via TolC system
   H+ [periplasm] + Rifampin [periplasm] => H+ [cytosol] + Rifampin [extracellular space]
   Genes: (ECOLC_RS16955 and ECOLC_RS16960 and ECOLC_RS03520) or (ECOLC_RS16955 and ECOLC_RS06490 and ECOLC_RS03520)
   MetaNetX MNXR104015

Genes: lamB, ECOLC_RS17310, ECOLC_RS21820, ECOLC_RS12725, ECOLC_RS03670, ECOLC_RS03665, ECOLC_RS16540, ECOLC_RS16535, ECOLC_RS16530, ECOLC_RS16525, ECOLC_RS13410, ECOLC_RS16955, ECOLC_RS16960, ECOLC_RS03520, ECOLC_RS06490, ECOLC_RS07045, ECOLC_RS18850, ECOLC_RS03945, ECOLC_RS16470, ECOLC_RS15230, ECOLC_RS07990, Deleted, ECOLC_RS14330, ECOLC_RS07685

Subsystem: Transport, Outer Membrane